Loss of MECP2 binding ability to 5hmC-DNA

Organism: Homo sapiens
Source: Reactome R-HSA-9022534

Parent pathway: Loss of function of MECP2 in Rett syndrome

Missense mutations in the methyl-CpG binding domain (MBD) of MECP2, spanning amino acids 90 to 162, negatively affect the binding ability of MECP2 to hydroxymethylated DNA (Mellen et al. 2012).
Evidence (PubMed): 23260135

Steps:

Reaction 1: MECP2 mutants R133C ,D121G, R133H and S134F do not bind 5hmC-DNA
MECP2 R133C mutant protein loses the ability to bind to 5hmC-DNA (DNA containing 5-hydroxymethylcytosine mark, associated with active transcription), while retaining the ability to bind to 5mC-DNA (DNA containing 5-methylcytosine mark, associated with repressed transcription). MECP2 mutants D121G, R133H and S134F cannot bind to either 5hmc-DNA or 5mc-DNA (Mellen et al. 2012).
Failed reaction: it does not take place, and no products form. Normal inputs: MECP2 R133C,MECP2 D121G,MECP2 R133H,MECP2 S134F + 5hmC-DNA
Takes place in: nucleoplasm
Where:
  MECP2 R133C,MECP2 D121G,MECP2 R133H,MECP2 S134F = any of MECP2 R133C, MECP2 R106W, MECP2 D121G,MECP2 R133H,MECP2S134F,MECP2 T158M/A
  MECP2 R133C = any of MECP2_e2 R133C, MECP2_e1 R145C
  MECP2 R106W, MECP2 D121G,MECP2 R133H,MECP2S134F,MECP2 T158M/A = any of MECP2 D121G, MECP2 R133H, MECP2 S134F, MECP2 T158M/A, MECP2 R106W
  MECP2 D121G = any of MECP2_e2 D121G, MECP2_e1 D133G
  MECP2 R133H = any of MECP2_e2 R133H, MECP2_e1 R145H
  MECP2 S134F = any of MECP2_e2 S134F, MECP2_e1 S144F
  MECP2 T158M/A = any of MECP2 T158A, MECP2 T158M
  MECP2 T158A = any of MECP2_e2 T158A, MECP2_e1 T170A
  MECP2 T158M = any of MECP2_e2 T158M, MECP2_e1 T170M
  MECP2 R106W = any of MECP2_e2 R106W, MECP2_e1 R118W
Evidence (PubMed): 23260135

Genes (1): MECP2